Candidate Homo sapiens genes, from OCR of the figure and alias matching: CD38, TNF, NFATC1, CD28, TOX

Caption: Schematic model of β2-adrenergic signaling during prolonged T cell stimulation and exhaustion. Prolonged TCR/CD3 and CD28 stimulation induces sustained NFATc1 signaling and TOX expression, leading to increased inhibitory receptor expression (PD-1, TIM-3, CD38) and impaired cytokine and cytotoxic mediator release (IFN-γ, TNF, perforin, granzyme B) in cytotoxic T cells. Canonical β2-AR activation by terbutaline signals primarily through the Gs–cAMP–PKA pathway and does not prevent exhaustion-associated transcriptional programs under chronic stimulation. In contrast, the β2-AR-biased agonist nebivolol preferentially engages β-arrestin-dependent signaling, stabilizes β2-AR expression, reduces NFATc1 and TOX activity, and partially restores effector function. Created in BioRender. Hajiaghayi, M. (2026) https://BioRender.com/kcvtg88
Paper: Nebivolol prevents exhausted T cells and enhances cytotoxicity against MCF-7 breast cancer cells in a β2-adrenergic receptor-dependent manner. Mehri Hajiaghayi, et al. Clin Exp Immunol. 2026;220(1). PMC13089427, F7
Pathway figure: B2-adrenergic signaling during prolonged T cell stimulation and exhaustion
